# PBX2 (PBX homeobox 2)

Organism: Homo sapiens
Source: CollecTRI
Content: signed transcription factor to target gene interactions collected from curated and text-mined resources

Activated targets (3):
- CCL2 (C-C motif chemokine ligand 2): CytReg, ExTRI; PMID 18480829, 21760952
- EMX2 (empty spiracles homeobox 2): SIGNOR, TRRUST; PMID 15494461
- PF4 (platelet factor 4): TRRUST; PMID 12609849

Repressed targets (2):
- FGF8 (fibroblast growth factor 8): SIGNOR; PMID 10026229
- UGT2B17 (UDP glucuronosyltransferase family 2 member B17): DoRothEA-A, ExTRI, HTRI, NTNU curated, TRRUST; PMID 12065766

Targets with no sign in the literature, counted as activated by default (6):
- VCP (valosin containing protein): TRRUST; PMID 19356220
- ALDH1A2 (aldehyde dehydrogenase 1 family member A2): ExTRI; PMID 21497760
- EPHA8 (EPH receptor A8): ExTRI; PMID 17178831
- RHOA (ras homolog family member A): ExTRI; PMID 9950815
- FMO3 (flavin containing dimethylaniline monoxygenase 3): GEREDB, TRRUST; PMID 17786630
- MEIS1 (Meis homeobox 1): TRRUST; PMID 24617557
